Disease: Pulmonary alveolar microlithiasis
KEGG disease H01298
Category: Respiratory system disease

Pulmonary alveolar microlithiasis (PALM) is a rare disease characterized by the deposition of calcium phosphate microliths throughout the lungs. Most patients are asymptomatic for several years, and cases with early onset or rapid progression are rare. One-third of the reported cases are familial. It has been suggested that mutations in SLC34A2 cause this disease.

[Genes]
* SLC34A2 (solute carrier family 34 member 2)

[Classification]
* Human diseases in ICD-11 classification > 12 Diseases of the respiratory system > Respiratory diseases principally affecting the lung interstitium > CB06  Pulmonary alveolar microlithiasis

[Cross-references]
* ICD-11: CB06
* OMIM: 265100

[References]
* Corut A et al. Mutations in SLC34A2 cause pulmonary alveolar microlithiasis and are possibly associated with testicular microlithiasis. Am J Hum Genet 79:650-6 (2006) doi:10.1086/508263
